Causal activity model. Organism: Danio rerio.

1. activity of sack1fa [mutant phenotype: PMID 39437839]
   is causally upstream of or within hatching [mutant phenotype: PMID 39437839]

Gene products: sack1fa

Model: Hatching enabled by fam83fa Drer